Automatic matches of the figure's words to Homo sapiens gene names (unchecked): MTOR, RIPK1, RIPK3, ZBP1, MLKL

Caption: Necroptosis is an example of antagonistic pleiotropy. Following viral infection, viral RNA (shown in red) transcribed by the host genome is sensed by ZBP1, which dimerizes with RIPK3 through its RHIM domain to activate RIPK3. Activated RIPK3 triggers necroptotic cell death through phosphorylation and membrane translocation of MLKL and this process of independent of RIPK1. Necroptosis is also induced by the age-related activation of pathways such as oxidative stress, mTOR signaling, and cell senescence, possibly through RIPK1-RIPK3-MLKL pathway. ZBP1: Z-DNA binding protein, also known as DAI or DLM-1; RHIM, RIP homotypic interaction motifs.
Paper: The potential role of necroptosis in inflammaging and aging. Gordon H. Royce, et al. GeroScience. 2019 Dec;41(6):795-811. PMC6925091, F5
Pathway figure: Necroptosis is an example of antagonistic pleiotropy
